phenoxy radical VII (cpd23204) in ModelSEED biochemistry

formula C15H9O5, charge -1, mass 269.0; SMILES O=C1C=CC2(C=C1)OC2c1oc2cc(O)ccc2c1[O-]; InChIKey KMVOCHQLERMLHS-UHFFFAOYSA-M

Synonyms: 6-hydroxy-2-(6-oxo-1-oxaspiro[2.5]octa-4,7-dien-2-yl)-1-benzofuran-3-one

MetaCyc CPD-12036

Formed in:
- QVE => H+ + phenoxy radical VII (rxn19204)
- phenoxy radical VI => H2O + phenoxy radical VII (rxn48201)
Consumed in:
- H2O2 + 2 H+ + phenoxy radical VII => H2O + phenoxy radical VI (rxn21389, EC 1.11.2.-)